Regulon: SufR regulon
Species: Corynebacterium jeikeium K411
Database: RegPrecise 3
Biological process: Iron-sulfur cluster biogenesis
Effector: Iron-sulfur cluster redox state
Regulator family: ArsR
Regulator locus tag: jk0985
Regulog: SufR - Corynebacteriaceae
Regulator type: Transcription factor
Regulation mode: repressor
Size: 7 genes in 1 operons
Method: comparative genomics reconstruction; positions are relative to the first gene's start codon

Regulated operons:
- sufR-sufB-sufD-sufC-sufS-sufU-sufT. Site: TTACGACACACTTTTGTTGTCTAA at -88 (score 7.5). Genes: sufR (jk0985): Iron-sulfur cluster biogenesis transcriptional regulator SufR, ArsR family; sufB (jk0984): Iron-sulfur cluster assembly protein SufB; sufD (jk0983): Iron-sulfur cluster assembly protein SufD; sufC (jk0982): Iron-sulfur cluster assembly ATPase protein SufC; sufS (jk0981): Cysteine desulfurase (EC 2.8.1.7), SufS subfamily; sufU (jk0980): Iron-sulfur cluster assembly scaffold protein; sufT (jk0979): Predicted Fe-S cluster assembly protein.
